Pathway figure: Schematic diagram of the postulated vanin-1 pathway in renal tubular epithelial cells in response to oxidative stress
Paper: Role of Oxidative Stress in Drug-Induced Kidney Injury. Keiko Hosohata. Int J Mol Sci. 2016 Nov;17(11):1826. PMC5133827, F1
Automatic matches of the figure's words to Homo sapiens gene names (unchecked): GPX5, GPX8, GPX1, GPX3, GPX2, GPX4, GPX7, GPX6, VNN1

Caption: Schematic diagram of the postulated vanin-1 pathway in renal tubular epithelial cells in response to oxidative stress. This overview is based on the works of Dupre et al. [] and Pitari et al. []. An inciting drug (e.g., cisplatin) induces generation of free radical species. Although reactive oxidative stress (ROS) has a positive modulatory role, excessive ROS or inadequate capability of antioxidant scavengers leads to oxidative stress. In the presence of oxidative stress, antioxidant response-like elements within the promoter region of VNN1 act as stress-regulated targets and enhance VNN1 expression. More cysteamine is produced from hydrolysis of pantetheine; cysteamine is then converted to cystamine, which is an inhibitor of γ-glutamylcytein synthetase (γ-GCS), the rate-limiting enzyme of glutathione (GSH) synthesis. Consequently, GSH stores decrease and subsequently intensifies the oxidative stress, producing more inflammatory cytokines and chemokines. GPX: glutathione peroxidase; GR: glutathione reductase; GSSG: glutathione disulfide.
